EC 4.1.3.43: 4-hydroxy-2-oxohexanoate aldolase (BRENDA) (part 2 of 2)
Reaction: (S)-4-hydroxy-2-oxohexanoate = propanal + pyruvate

Protein in Thermus thermophilus: TTHB246 (Q53WI0) [Baker 2012a]
Substrates and products in Thermus thermophilus: (4S)-4-hydroxy-2-oxopentanoate -> acetaldehyde + pyruvate [Baker 2012a]; 4-hydroxy-2-oxohexanoate -> propanal + pyruvate [Baker 2012a]; 4-hydroxy-2-oxopentanoate -> acetaldehyde + pyruvate [Baker 2012a]; no activity with (4R)-4-hydroxy-2-oxopentanoate [Baker 2012a]
KM in Thermus thermophilus: with 4-hydroxy-2-oxopentanoate at 50°C Km-value is not affected [Baker 2012a]; 0.037 mM for 4-hydroxy-2-oxohexanoate (TTHB246-TTHB247 complex, 1 mM MnCl2, pH 8.0, 25°C) [Baker 2012a]; 0.041 mM for 4-hydroxy-2-oxopentanoate (TTHB246-TTHB247 complex, 1 mM MnCl2, pH 8.0, 25°C) [Baker 2012a]; 0.045 mM for 4-hydroxy-2-oxopentanoate (app. Km-value, with Mn2+ chloride salt, pH 8.0, 25°C) [Baker 2012a]; 0.055 mM for 4-hydroxy-2-oxopentanoate (app. Km-value, with Co2+ chloride salt, pH 8.0, 25°C) [Baker 2012a]; 0.074 mM for 4-hydroxy-2-oxopentanoate (app. Km-value, with Ni2+ chloride salt, pH 8.0, 25°C) [Baker 2012a]; 0.08 mM for 4-hydroxy-2-oxopentanoate (app. Km-value, with Mg2+ chloride salt, pH 8.0, 25°C) [Baker 2012a]; 0.089 mM for 4-hydroxy-2-oxopentanoate (BphI-BphJ complex, 1 mM MnCl2, pH 8.0, 25°C) [Baker 2012a]; 0.095 mM for 4-hydroxy-2-oxopentanoate (app. Km-value, with Ca2+ chloride salt, pH 8.0, 25°C) [Baker 2012a]; 0.117 mM for 4-hydroxy-2-oxohexanoate (BphI-BphJ complex, 1 mM MnCl2, pH 8.0, 25°C) [Baker 2012a]; 0.199 mM for 4-hydroxy-2-oxohexanoate (BphI-TTHB247 complex, 1 mM MnCl2, pH 8.0, 25°C) [Baker 2012a]; 0.206 mM for 4-hydroxy-2-oxopentanoate (single TTHB246, 1 mM MnCl2, pH 8.0, 25°C) [Baker 2012a]; 0.21 mM for 4-hydroxy-2-oxohexanoate (single TTHB246, 1 mM MnCl2, pH 8.0, 25°C) [Baker 2012a]; 0.218 mM for 4-hydroxy-2-oxohexanoate (TTHB246-BphJ complex, 1 mM MnCl2, pH 8.0, 25°C) [Baker 2012a]; 0.257 mM for 4-hydroxy-2-oxopentanoate (TTHB246-BphJ complex, 1 mM MnCl2, pH 8.0, 25°C) [Baker 2012a]; 0.295 mM for 4-hydroxy-2-oxopentanoate (BphI-TTHB247 complex, 1 mM MnCl2, pH 8.0, 25°C) [Baker 2012a]
kcat in Thermus thermophilus: with 4-hydroxy-2-oxopentanoate at 50°C turnover number is increased approximately 4fold [Baker 2012a]; 0.08 s-1 for 4-hydroxy-2-oxopentanoate (with Ca2+ chloride salt, pH 8.0, 25°C) [Baker 2012a]; 0.13 s-1 for 4-hydroxy-2-oxopentanoate (with Mg2+ chloride salt, pH 8.0, 25°C) [Baker 2012a]; 0.5 s-1 for 4-hydroxy-2-oxohexanoate (TTHB246-TTHB247 complex, 1 mM MnCl2, pH 8.0, 25°C) [Baker 2012a]; 0.57 s-1 for 4-hydroxy-2-oxopentanoate (with Mn2+ chloride salt, pH 8.0, 25°C) [Baker 2012a]; 0.6 s-1 for 4-hydroxy-2-oxopentanoate (TTHB246-TTHB247 complex, 1 mM MnCl2, pH 8.0, 25°C) [Baker 2012a]; 0.79 s-1 for 4-hydroxy-2-oxopentanoate (with Ni2+ chloride salt, pH 8.0, 25°C) [Baker 2012a]; 1 s-1 for 4-hydroxy-2-oxopentanoate (single TTHB246, 1 mM MnCl2, pH 8.0, 25°C) [Baker 2012a]; 1 s-1 for 4-hydroxy-2-oxopentanoate (with Co2+ chloride salt, pH 8.0, 25°C) [Baker 2012a]; 1.1 s-1 for 4-hydroxy-2-oxohexanoate (single TTHB246, 1 mM MnCl2, pH 8.0, 25°C) [Baker 2012a]; 2.1 s-1 for 4-hydroxy-2-oxohexanoate (BphI-TTHB247 complex, 1 mM MnCl2, pH 8.0, 25°C) [Baker 2012a]; 2.2 s-1 for 4-hydroxy-2-oxohexanoate (TTHB246-BphJ complex, 1 mM MnCl2, pH 8.0, 25°C) [Baker 2012a]; 2.3 s-1 for 4-hydroxy-2-oxopentanoate (BphI-TTHB247 complex, 1 mM MnCl2, pH 8.0, 25°C) [Baker 2012a]; 2.4 s-1 for 4-hydroxy-2-oxopentanoate (TTHB246-BphJ complex, 1 mM MnCl2, pH 8.0, 25°C) [Baker 2012a]; 3.9 s-1 for 4-hydroxy-2-oxohexanoate (BphI-BphJ complex, 1 mM MnCl2, pH 8.0, 25°C) [Baker 2012a]; 4.1 s-1 for 4-hydroxy-2-oxopentanoate (BphI-BphJ complex, 1 mM MnCl2, pH 8.0, 25°C) [Baker 2012a]
kcat/KM in Thermus thermophilus: 0.8 mM-1 s-1 for 4-hydroxy-2-oxopentanoate (with app. Km-value, with Ca2+ chloride salt, pH 8.0, 25°C) [Baker 2012a]; 1.6 mM-1 s-1 for 4-hydroxy-2-oxopentanoate (with app. Km-value, with Mg2+ chloride salt, pH 8.0, 25°C) [Baker 2012a]; 4.9 mM-1 s-1 for 4-hydroxy-2-oxopentanoate (single TTHB246, 1 mM MnCl2, pH 8.0, 25°C) [Baker 2012a]; 5.2 mM-1 s-1 for 4-hydroxy-2-oxohexanoate (single TTHB246, 1 mM MnCl2, pH 8.0, 25°C) [Baker 2012a]; 7.8 mM-1 s-1 for 4-hydroxy-2-oxopentanoate (BphI-TTHB247 complex, 1 mM MnCl2, pH 8.0, 25°C) [Baker 2012a]; 9.3 mM-1 s-1 for 4-hydroxy-2-oxopentanoate (TTHB246-BphJ complex, 1 mM MnCl2, pH 8.0, 25°C) [Baker 2012a]; 10.1 mM-1 s-1 for 4-hydroxy-2-oxohexanoate (TTHB246-BphJ complex, 1 mM MnCl2, pH 8.0, 25°C) [Baker 2012a]; 10.6 mM-1 s-1 for 4-hydroxy-2-oxohexanoate (BphI-TTHB247 complex, 1 mM MnCl2, pH 8.0, 25°C) [Baker 2012a]; 11 mM-1 s-1 for 4-hydroxy-2-oxopentanoate (with app. Km-value, with Ni2+ chloride salt, pH 8.0, 25°C) [Baker 2012a]; 13 mM-1 s-1 for 4-hydroxy-2-oxopentanoate (with app. Km-value, with Mn2+ chloride salt, pH 8.0, 25°C) [Baker 2012a]; 13.5 mM-1 s-1 for 4-hydroxy-2-oxohexanoate (TTHB246-TTHB247 complex, 1 mM MnCl2, pH 8.0, 25°C) [Baker 2012a]; 14.6 mM-1 s-1 for 4-hydroxy-2-oxopentanoate (TTHB246-TTHB247 complex, 1 mM MnCl2, pH 8.0, 25°C) [Baker 2012a]; 19 mM-1 s-1 for 4-hydroxy-2-oxopentanoate (with app. Km-value, with Co2+ chloride salt, pH 8.0, 25°C) [Baker 2012a]; 33.3 mM-1 s-1 for 4-hydroxy-2-oxohexanoate (BphI-BphJ complex, 1 mM MnCl2, pH 8.0, 25°C) [Baker 2012a]; 46.1 mM-1 s-1 for 4-hydroxy-2-oxopentanoate (BphI-BphJ complex, 1 mM MnCl2, pH 8.0, 25°C) [Baker 2012a]
Function in Thermus thermophilus: metabolism (together with TTHB247, EC 1.2.1.87, enzyme forms a bacterial aldolase-dehydrogenase complex catalyzing the last steps in the meta cleavage pathway of aromatic hydrocarbon degradation) [Baker 2012a]
Variants in Thermus thermophilus: A324G (increase of channeling efficiency of propionaldehyde to a value comparable to that of acetaldehyde) [Baker 2012a]
Subunits in Thermus thermophilus: dimer (enzyme can form a stable heterotetrameric complex with TTHB247 in vitro, consisting of two aldolase and two dehydrogenase subunits) [Baker 2012a]
Molecular weight in Thermus thermophilus: 37000 Da (estimated by SDS-PAGE, in agreement with predicted molecular mass calculated from amino acid sequences) [Baker 2012a]; 72000 Da (native molecular mass of TTHB246, determined by gel filtration) [Baker 2012a]; 78000 Da (native molecular mass of TTHB246, determined by static light scattering) [Baker 2012a]; 142000 Da (native molecular mass of TTHB246-TTHB247 complex, determined by gel filtration) [Baker 2012a]; 144000 Da (molecular mass of TTHB246-BphJ chimeric complex, determined by gel filtration) [Baker 2012a]; 145000 Da (molecular mass of TTHB246-BphJ chimeric complex, determined by static light scattering) [Baker 2012a]; 152000 Da (native molecular mass of TTHB246-TTHB247 complex, determined by static light scattering) [Baker 2012a]
Thermal stability in Thermus thermophilus: 50 °C (half-life in complex with TTHB247 is 10 h) [Baker 2012a]; 50 °C (half-life of chimeric TTHB246-BphJ complex is 2.66 h for TTHB246 activity and 1.62 for BphJ activity) [Baker 2012a]; 50 °C (half-life of single enzyme is 42 h) [Baker 2012a]
Cloning in Thermus thermophilus: chimeric complexes of Burkholderia xenovorans and Thermus thermophilus enzymes, TTHB246-BphJ and BphI-TTHB247 created by coexpression of the relevant genes in Escherichia coli using separate expression plasmids [Baker 2012a]; separate expression of TTHB246 in recombinant Escherichia coli [Baker 2012a]
Purification in Thermus thermophilus: purified to homogeneity using Ni2+-NTA chromatography [Baker 2012a]
Names used in Thermus thermophilus: TTHB246 [Baker 2012a]

References:
[Baker 2012a] Baker, P.; Hillis, C.; Carere, J.; Seah, S.Y.K. Protein-protein interactions and substrate channeling in orthologous and chimeric aldolase-dehydrogenase complexes (2012), Biochemistry, 51, 1942-1952.